# CAND1-CUL4B-RBX1 complex

Organism: Homo sapiens
Source: CORUM
Purification: anti tag coimmunoprecipitation
Reference: PMID 12609982

Binding of Cand1 to cullins inhibits the formation of E3 protein-ubiquitin ligases.

Subunits (3):
- CAND1 (cullin associated and neddylation dissociated 1): Cullin-associated NEDD8-dissociated protein 1
- CUL4B (cullin 4B): Cullin-4B
- RBX1 (ring-box 1): E3 ubiquitin-protein ligase RBX1

Functions: SCF complex assembly; negative regulation of ubiquitin-protein transferase activity
